Reaction: hydrogencarbonate + 2 NH4(+) = urea + H(+) + 2 H2O
Mass and charge balanced.
Compounds:
- hydrogencarbonate (MNXM1094693; chebi:17544), CHO3, charge -1, SMILES [H]OC(=O)[O-]
- NH4(+) (MNXM729302; chebi:28938), H4N, charge 1, SMILES [H][N+]([H])([H])[H]
- urea (MNXM117; chebi:16199), CH4N2O, charge 0, SMILES [H]N([H])C(=O)N([H])[H]
- H(+) (MNXM1; mnx:PROTON), H, charge 1, SMILES [H+]
- H2O (WATER; mnx:WATER), H2O, charge 0, SMILES [H]O[H]

The same reaction in each source database:
- Rhea: urea + 2 H2O + H(+) = hydrogencarbonate + 2 NH4(+)

Names: urease
EC numbers: 3.5.1.5 (urease)
Source identifiers: Rhea 20557
MetaNetX MNXR195606
